Organism: Homo sapiens
Category: Metabolite Pathway / Metabolic

Summary
This pathway describes the production and subsequent metabolism of arachidonic acid, an omega-6 fatty acid. In resting cells arachidonic acid is present in the phospholipids (especially phosphatidylethanolamine and phosphatidylcholine) of membranes of the body’s cells, and is particularly abundant in the brain. Typically a receptor-dependent event, requiring a transducing G protein, initiates phospholipid hydrolysis and releases the fatty acid into the intracellular medium. Three enzymes mediate this deacylation reaction including phospholipase A2 (PLA2), phospholipase C (PLC), and phospholipase D (PLD). Once released, free arachidonate has three possible fates: 1) reincorporation into phospholipids, 2) diffusion outside the cell, and 3) metabolism. Arachidonate metabolism is carried out by three distinct enzyme classes: cyclooxygenases, lipoxygenases, and cytochrome P450’s. Specifically, the enzymes cyclooxygenase and peroxidase lead to the synthesis of prostaglandin H2, which in turn is used to produce the prostaglandins, prostacyclin, and thromboxanes. The enzyme 5-lipoxygenase leads to 5-HPETE, which in turn is used to produce the leukotrienes, hydroxyeicosatetraenoic acids (HETEs) and lipoxins. Some arachidonic acid is converted into midchain HETEs, omega-chain HETEs, dihydroxyeicosatrienoic acids (DHETs), and epoxyeicosatrienoic acids (EETs) by cytochrome P450 epoxygenase hydroxylase activity. Several products of these pathways act within neurons to modulate the activities of ion channels, protein kinases, ion pumps, and neurotransmitter uptake systems, affecting processes such as cellular proliferation, inflammation, and hemostasis. The newly formed eicosanoids may also exit the cell of origin and bind to G-protein-coupled receptors present on nearby neurons or glial cells.

Reactions
1. PC(14:0/20:4(5Z,8Z,11Z,14Z)) + Water <=> LysoPC(14:0/0:0) + Arachidonic acid; catalysed by Cytosolic phospholipase A2 beta (PLA2G4B); EC 3.1.1.4; in Cytoplasm
2. Arachidonic acid + Oxygen + NADPH => Water + NADP + 20-Hydroxyeicosatetraenoic acid; catalysed by Leukotriene-B(4) omega-hydroxylase 2 (CYP4F3); in Endoplasmic Reticulum
3. Oxygen + Arachidonic acid => 12(S)-HPETE; catalysed by Arachidonate 12-lipoxygenase, 12S-type (ALOX12); in Cytoplasm
4. 12(S)-HPETE => 12(S)-HETE; spontaneous; in Endoplasmic Reticulum
5. 12(S)-HPETE => 12-KETE; spontaneous; in Endoplasmic Reticulum
6. Oxygen + Arachidonic acid => 15(S)-HPETE; catalysed by Arachidonate 15-lipoxygenase (ALOX15); in Cytoplasm
7. 15(S)-HPETE => 5,6-Epoxytetraene; spontaneous; in Endoplasmic Reticulum
8. 5,6-Epoxytetraene => Leukotriene A4; spontaneous; in Endoplasmic Reticulum
9. Water + Leukotriene A4 => Leukotriene B4; catalysed by Leukotriene A-4 hydrolase (LTA4H); EC 3.3.2.6; in Cytoplasm
10. Oxygen + NADPH + Leukotriene B4 => Water + 20-Hydroxy-leukotriene B4 + NADP; catalysed by Leukotriene-B(4) omega-hydroxylase 1 (CYP4F2); in Endoplasmic Reticulum Membrane
11. 20-Hydroxy-leukotriene B4 => 20-Carboxy-leukotriene B4; spontaneous; in Endoplasmic Reticulum
12. Leukotriene B4 => 12-Keto-leukotriene B4; spontaneous; in Endoplasmic Reticulum Membrane
13. Leukotriene A4 + Glutathione => Leukotriene C4; catalysed by Leukotriene C4 synthase (LTC4S); EC 4.4.1.20; in Endoplasmic Reticulum Membrane
14. Water + Leukotriene C4 => Leukotriene D4 + L-Glutamic acid; catalysed by Gamma-glutamyltranspeptidase 1 (GGT1); in Cytoplasm
15. 15(S)-HPETE + 2 Glutathione => Water + Oxidized glutathione + 15(S)-HETE; catalysed by Glutathione peroxidase 1 (GPX1); EC 1.11.1.9; in Cytoplasm
16. 15(S)-HPETE + Oxygen => Water + 15H-11,12-EETA; catalysed by Cytochrome P450 2C8 (CYP2C8); EC 1.14.14.1; in Endoplasmic Reticulum Membrane
17. Oxygen + 15H-11,12-EETA => Water + 11,12,15-THETA; catalysed by Cytochrome P450 2C8 (CYP2C8); EC 1.14.14.1; in Endoplasmic Reticulum Membrane
18. 15(S)-HPETE + Oxygen => Water + 11H-14,15-EETA; catalysed by Cytochrome P450 2C8 (CYP2C8); EC 1.14.14.1; in Endoplasmic Reticulum Membrane
19. Oxygen + 11H-14,15-EETA => Water + 11,14,15-THETA; catalysed by Cytochrome P450 2C8 (CYP2C8); EC 1.14.14.1; in Endoplasmic Reticulum Membrane
20. Oxygen + Arachidonic acid => 8(S)-HPETE; catalysed by Arachidonate 15-lipoxygenase B (ALOX15B); in Cytoplasm
21. 8(S)-HPETE => 8-HETE; spontaneous; in Endoplasmic Reticulum
22. Arachidonic acid + Oxygen => Water + 20-Hydroxyeicosatetraenoic acid; catalysed by Cytochrome P450 4F8 (CYP4F8) in Endoplasmic Reticulum, Cytochrome P450 2U1 (CYP2U1), Cytochrome P450 4A11 (CYP4A11); EC 1.14.15.3; in Endoplasmic Reticulum Membrane
23. Arachidonic acid => 8-Isoprostane; spontaneous; in Endoplasmic Reticulum
24. 8-Isoprostane => 2,3-Dinor-8iso prostaglandin F1α; spontaneous; in Endoplasmic Reticulum
25. 8-Isoprostane => 2,3-Dinor-8iso prostaglandin F2α; spontaneous; in Endoplasmic Reticulum
26. Oxygen + Arachidonic acid => Water + 5,6-Epoxy-8,11,14-eicosatrienoic acid; catalysed by Cytochrome P450 2B6 (CYP2B6); EC 1.14.13.-; in Endoplasmic Reticulum Membrane
27. Water + 5,6-Epoxy-8,11,14-eicosatrienoic acid => 5,6-DHET; catalysed by Epoxide hydratase 2 (EPHX2); in Cytoplasm
28. Oxygen + Arachidonic acid => Water + 8,9-Epoxyeicosatrienoic acid; catalysed by Cytochrome P450 2B6 (CYP2B6); EC 1.14.13.-; in Endoplasmic Reticulum Membrane
29. Water + 8,9-Epoxyeicosatrienoic acid => 8,9-DiHETrE; catalysed by Epoxide hydratase 2 (EPHX2); in Cytoplasm
30. Oxygen + Arachidonic acid => Water + 5-HPETE; catalysed by Arachidonate 5-lipoxygenase (ALOX5); EC 1.13.11.34; in Cytoplasm
31. 5-HPETE + 2 Glutathione => 5-HETE + Water + Oxidized glutathione; catalysed by Glutathione peroxidase 1 (GPX1); EC 1.11.1.9; in Cytoplasm
32. 5-HETE => 5-KETE; spontaneous; in Endoplasmic Reticulum
33. Oxygen + 5-HPETE => Water + Leukotriene A4; catalysed by Arachidonate 5-lipoxygenase (ALOX5); EC 1.13.11.34; in Cytoplasm
34. Oxygen + Arachidonic acid => 19(S)-HETE + Water; catalysed by Cytochrome P450 2U1 (CYP2U1), Cytochrome P450 2J2 (CYP2J2), Cytochrome P450 2E1 (CYP2E1); in Endoplasmic Reticulum Membrane
35. Oxygen + Arachidonic acid => 12(R)-HPETE; catalysed by Arachidonate 12-lipoxygenase, 12R-type (ALOX12B); EC 1.13.11.-; in Endoplasmic Reticulum Membrane
36. 12(R)-HPETE => 12(R)-HETE; spontaneous; in Endoplasmic Reticulum
37. Oxygen + Arachidonic acid => Water + 11,12-Epoxyeicosatrienoic acid; catalysed by Cytochrome P450 2B6 (CYP2B6); EC 1.14.13.-; in Endoplasmic Reticulum Membrane
38. 11,12-Epoxyeicosatrienoic acid + Water => 11,12-DiHETrE; catalysed by Epoxide hydratase 2 (EPHX2); in Cytoplasm
39. Oxygen + Arachidonic acid => Water + 16(R)-HETE; catalysed by Cytochrome P450 2C8 (CYP2C8); EC 1.14.14.1; in Endoplasmic Reticulum Membrane
40. Oxygen + Arachidonic acid => Water + 14,15-Epoxy-5,8,11-eicosatrienoic acid; catalysed by Cytochrome P450 2B6 (CYP2B6); EC 1.14.13.-; in Endoplasmic Reticulum Membrane
41. 14,15-Epoxy-5,8,11-eicosatrienoic acid + Water => 14,15-DiHETrE; catalysed by Epoxide hydratase 2 (EPHX2); in Cytoplasm
42. 2 Oxygen + Arachidonic acid => Prostaglandin G2; catalysed by Prostaglandin G/H synthase 2 (PTGS2), Prostaglandin G/H synthase 1 (PTGS1); EC 1.14.99.1; in Endoplasmic Reticulum Membrane
43. Prostaglandin G2 => Water + Prostaglandin H2; catalysed by Prostaglandin G/H synthase 2 (PTGS2), Prostaglandin G/H synthase 1 (PTGS1); EC 1.14.99.1; in Endoplasmic Reticulum Membrane
44. Prostaglandin H2 => Thromboxane A2; catalysed by Thromboxane-A synthase (TBXAS1); EC 5.3.99.5; in Endoplasmic Reticulum Membrane
45. Thromboxane A2 => Thromboxane B2; spontaneous; in Endoplasmic Reticulum
46. Thromboxane B2 => 11-Dehydro-thromboxane B2; spontaneous; in Endoplasmic Reticulum
47. Prostaglandin H2 => Prostaglandin I2; catalysed by Prostacyclin synthase (PTGIS); EC 5.3.99.4; in Endoplasmic Reticulum Membrane
48. Prostaglandin I2 => 6-Keto-prostaglandin F1a; spontaneous; in Endoplasmic Reticulum
49. 6-Keto-prostaglandin F1a => 6-Ketoprostaglandin E1; spontaneous; in Endoplasmic Reticulum
50. Prostaglandin H2 => Prostaglandin E2; catalysed by Prostaglandin E synthase (PTGES); EC 5.3.99.3; in Endoplasmic Reticulum Membrane
51. Prostaglandin E2 + NADPH => Prostaglandin F2a + NADP; catalysed by Carbonyl reductase [NADPH] 1 (CBR1); in Cytoplasm
52. Prostaglandin E2 => Prostaglandin A2; spontaneous; in Endoplasmic Reticulum
53. Prostaglandin A2 => Prostaglandin-c2; spontaneous; in Endoplasmic Reticulum
54. Prostaglandin-c2 => Prostaglandin B2; spontaneous; in Endoplasmic Reticulum
55. Prostaglandin H2 => Prostaglandin D2; catalysed by Prostaglandin-H2 D-isomerase (PTGDS); EC 5.3.99.2; in Cytoplasm
56. Prostaglandin D2 => Prostaglandin J2; spontaneous; in Endoplasmic Reticulum
57. Prostaglandin J2 => δ-12-Prostaglandin J2; spontaneous; in Endoplasmic Reticulum
58. δ-12-Prostaglandin J2 => 15-Deoxy-d-12,14-PGJ2; spontaneous; in Endoplasmic Reticulum
59. Prostaglandin D2 + NADPH => 11-Epi-PGF2a + NADP; catalysed by Aldo-keto reductase family 1 member C3 (AKR1C3); in Cytoplasm
60. Prostaglandin H2 => Prostaglandin F2a; catalysed by Prostamide/prostaglandin F synthase (PRXL2B); EC 1.11.1.20; in Cytoplasm

Proteins
Cytochrome P450 4A11 (CYP4A11, Q02928); Aldo-keto reductase family 1 member C3 (AKR1C3, P42330); Leukotriene C4 synthase (LTC4S, Q16873); Glutathione peroxidase 1 (GPX1, P07203); Cytochrome P450 2U1 (CYP2U1, Q7Z449); Cytochrome P450 2E1 (CYP2E1, P05181); Cytochrome P450 2B6 (CYP2B6, P20813); Cytochrome P450 4F8 (CYP4F8, P98187); Cytochrome P450 2J2 (CYP2J2, P51589); Cytochrome P450 2C8 (CYP2C8, P10632); Prostaglandin-H2 D-isomerase (PTGDS, P41222); Thromboxane-A synthase (TBXAS1, P24557); Prostaglandin E synthase (PTGES, O14684); Carbonyl reductase [NADPH] 1 (CBR1, P16152); Cytosolic phospholipase A2 beta (PLA2G4B, P0C869); Prostacyclin synthase (PTGIS, Q16647); Bifunctional epoxide hydrolase 2 (EPHX2, P34913); Gamma-glutamyltranspeptidase 1 (GGT1, P19440); Leukotriene-B(4) omega-hydroxylase 2 (CYP4F3, Q08477); Leukotriene-B(4) omega-hydroxylase 1 (CYP4F2, P78329); Leukotriene A-4 hydrolase (LTA4H, P09960); Prostamide/prostaglandin F synthase (PRXL2B, Q8TBF2); Arachidonate 15-lipoxygenase (ALOX15, P16050); Arachidonate 12-lipoxygenase, 12S-type (ALOX12, P18054); Arachidonate 15-lipoxygenase B (ALOX15B, O15296); Prostaglandin G/H synthase 1 (PTGS1, P23219); Prostaglandin G/H synthase 2 (PTGS2, P35354); Arachidonate 5-lipoxygenase (ALOX5, P09917); Arachidonate 12-lipoxygenase, 12R-type (ALOX12B, O75342)

Metabolites
11,12,15-THETA; 11,12-DiHETrE; 11,12-Epoxyeicosatrienoic acid; 11,14,15-THETA; 11-Dehydro-thromboxane B2; 11-Epi-PGF2a; 11H-14,15-EETA; 12(R)-HETE; 12(R)-HPETE; 12(S)-HETE; 12(S)-HPETE; 12-KETE; 12-Keto-leukotriene B4; 14,15-DiHETrE; 14,15-Epoxy-5,8,11-eicosatrienoic acid; 15(S)-HETE; 15(S)-HPETE; 15-Deoxy-d-12,14-PGJ2; 15H-11,12-EETA; 16(R)-HETE; 19(S)-HETE; 2,3-Dinor-8iso prostaglandin F1α; 2,3-Dinor-8iso prostaglandin F2α; 20-Carboxy-leukotriene B4; 20-Hydroxy-leukotriene B4; 20-Hydroxyeicosatetraenoic acid; 5,6-DHET; 5,6-Epoxy-8,11,14-eicosatrienoic acid; 5,6-Epoxytetraene; 5-HETE; 5-HPETE; 5-KETE; 6-Keto-prostaglandin F1a; 6-Ketoprostaglandin E1; 8(S)-HPETE; 8,9-DiHETrE; 8,9-Epoxyeicosatrienoic acid; 8-HETE; 8-Isoprostane; Arachidonic acid; Glutathione; L-Glutamic acid; Leukotriene A4; Leukotriene B4; Leukotriene C4; Leukotriene D4; LysoPC(14:0/0:0); NADP; NADPH; Oxidized glutathione; Oxygen; PC(14:0/20:4(5Z,8Z,11Z,14Z)); Prostaglandin A2; Prostaglandin B2; Prostaglandin D2; Prostaglandin E2; Prostaglandin F2a; Prostaglandin G2; Prostaglandin H2; Prostaglandin I2; Prostaglandin J2; Prostaglandin-c2; Thromboxane A2; Thromboxane B2; Water; δ-12-Prostaglandin J2

References
PMID 12045397, PMID 11451964, PMID 9588707, PMID 1899973, PMID 10492403, PMID 10860554, PMID 10833273, PMID 3654641, PMID 2821541, PMID 7628486, PMID 8052639, PMID 7937884, PMID 8626689, PMID 2904146, PMID 2907498, PMID 2563599, PMID 10220143, PMID 12496980, PMID 3658677

Pathway: Arachidonic Acid Metabolism (SMP0000075, PW000044)